Implication of non-coding RNA-mediated ROCK1 regulation in various diseases
Implication of non-coding RNA-mediated ROCK1 regulation in various diseases. Soudeh Ghafouri-Fard, et al. Front Mol Biosci. 2022;9:986722. PMC9513225, F1

A schematic diagram of the role of several ncRNAs in triggering the ROCK1 signaling pathway in human disorders and malignancies. Overexpression of ROCK1 could result in triggering the activation of PTEN and PI3K, leading to PP1 and PP2A upregulation, and dephosphorylation of cofilin that could bind to G-actin and translocate to mitochondria, and eventually could cause cytochrome c release, caspases activation and apoptosis. ROCK1 could also play an effective role in activating and rapidly phosphorylating JAK2, which in turn could enhance downstream signaling cascades containing STAT3 and PI3K. Previous studies have authenticated that several ncRNAs (miRNAs, circRNAs, and lncRNAs) could have a crucial role in regulating the ROCK1 pathway in various human diseases as well as cancers. All the information regarding the role of these ncRNAs in the modulation of this cascade can be seen in –.

Possible Homo sapiens genes, matched automatically to the figure's text: JAK2, MIR599, STAT3, SNHG14, PTEN, DANCR, CDH1, CDH2, PITPNA-AS1, MIR448, MMP2, LINC00339, PITPNA, PCNA, CDKN2B-AS1
Possible Mus musculus genes, matched automatically to the figure's text: Jak2, Mir599, Stat3, Snhg14, Pten, Dancr, Cdh1, Cdh2, Mmp2, Pitpna, Pcna
